# SLC9B2
Organism: Homo sapiens
Identifier: Q86UD5
Protein name: Sodium/hydrogen exchanger 9B2

Regulation collected from pathway and interaction resources:
- FOXP3 (Forkhead box protein P3) regulates transcription of SLC9B2 [HTRIdb; PMID 20554955]

Intercellular roles and location: intracellular, plasma membrane, receptor, transmembrane